Antipyrine
Mus musculus, Comparative Toxicogenomics Database, MeSH D000983

Antipyrine results in decreased activity of protein:
- Ptgds (PMID 15718289)

Interactions in context:
- TNF protein affects the reaction [Endotoxins results in increased abundance of Antipyrine] (PMID 15659313)
